Organism: Homo sapiens
Category: Metabolite Pathway / Metabolic

Summary:
N-formyl-L-methionine is a L-methionine derivative in which one of the hydrogens attached to the nitrogen is replaced by a formyl group. It has a role as a metabolite. It is a proteinogenic amino acid, a N-formyl amino acid and a L-methionine derivative. It is a conjugate acid of a N-formyl-L-methioninate. N-Formyl-L-methionine belongs to the class of organic compounds known as methionine and derivatives. Methionine and derivatives are compounds containing methionine or a derivative thereof resulting from reaction of methionine at the amino group or the carboxy group, or from the replacement of any hydrogen of glycine by a heteroatom. N-Formyl-L-methionine is effective in the initiation of protein synthesis. The initiating methionine residue enters the ribosome as N-formylmethionyl-tRNA. This process occurs in Escherichia coli and other bacteria as well as in the mitochondria of eukaryotic cells. Polymorphonuclear cells can bind proteins starting with fMet, and use them to initiate the attraction of circulating blood leukocytes and then stimulate microbicidal activities such as phagocytosis. Since fMet is present in proteins made by mitochondria and chloroplasts, more recent theories do not see it as a molecule that the immune system can use to distinguish self from non-self. Instead, fMet-containing oligopeptides and proteins appear to be released by the mitochondria of damaged tissues as well as by damaged bacteria, and can thus qualify as an "alarm" signal, as discussed in the Danger model of immunity. The prototypical fMet-containing oligopeptide is N-formylmethionine-leucyl-phenylalanine (FMLP) which activates leukocytes and other cell types by binding with these cells' formyl peptide receptor 1 (FPR1) and formyl peptide receptor 2 (FPR2) G protein coupled receptors (see also formyl peptide receptor 3). Acting through these receptors, the fMet-containing oligopeptides and proteins are part of the innate immune system; they function to initiate acute inflammation responses but under other conditions function to inhibit and resolve these responses. fMet-containing oligopeptides and proteins also function in other physiological and pathological responses. fMet is a starting residue in the synthesis of proteins in bacteria, and, consequently, is located at the N-terminus of the growing polypeptide. The addition of the formyl group to methionine is catalyzed by the enzyme methionyl-tRNA formyltransferase. This modification is done after methionine has been loaded onto tRNAfMet by aminoacyl-tRNA synthetase. The mitochondria of eukaryotic cells, including those of humans, and the chloroplasts of plant cells also initiate protein synthesis with fMet. Given that mitochondria and chloroplasts have this initial protein synthesis with fMet in common with bacteria, this has been cited as evidence for the endosymbiotic theory. Protein synthesis in mitochondria is initiated by formylmethionyl-tRNAMet (fMet-tRNAMet), which requires the activity of the enzyme MTFMT to formylate the methionyl group. The conversion of methionine to N-N-Formyl-L-Methionine (L-methionyl-tRNAMet) is completed in the mitochondria by Methionine--tRNA ligase (MARS2). This reaction is as follows: ATP + L-methionine + tRNA(Met) = AMP + diphosphate + L-methionyl-tRNA(Met).

Proteins:
Methionine--tRNA ligase, mitochondrial (MARS2, Q96GW9)

Compounds and other labels in the diagram:
Adenosine monophosphate; Adenosine triphosphate; L-Methionine; N-Formyl-L-methionine; Protein; Pyrophosphate;  tRNA(Met)

References:
PMID 26317986, PMID 34986597, PMID 35288488, PMID 25911677, PMID 2958480, PMID 20203610, PMID 11732605

Pathway: Metabolism and Physiological Effects of N-Formyl-L-Methionine (SMP0126765)